# Dihydroorotate dehydrogenase (URA1, YKL216W, UniProt P28272); also called DHOD, DHODase, DHOdehase, Dihydroorotate oxidase

Organism: Saccharomyces cerevisiae S288C
EC: 1.3.98.1
Location: Cytoplasm
General function: Involved in catalytic activity
Specific function: In the de novo pyrimidine biosynthesic pathway, catalyzes the stereospecific oxidation of (S)-dihydroorotate to orotate and the reduction of fumarate to succinate. Does not use oxaloacetate and NAD or NADP as electron acceptors

## Pathways
Pyrimidine metabolism (PW002469); Pyrimidine metabolism (ec00240)

## Reactions
Ubiquinone-6 + L-Dihydroorotic acid => Ubiquinol-6 + Orotic acid
L-Dihydroorotic acid + oxygen => Orotic acid + Hydrogen peroxide
Fumaric acid + L-Dihydroorotic acid => Orotic acid + Succinic acid

## Metabolites
Fumaric acid; Succinic acid; L-Dihydroorotic acid; Orotic acid; Ubiquinone-6; Hydrogen peroxide; oxygen; Ubiquinol-6

## Gene Ontology
Component: cell part; intracellular part; cytoplasm
Function: catalytic activity; oxidoreductase activity; oxidoreductase activity, acting on the CH-CH group of donors; dihydroorotate oxidase activity; oxidoreductase activity, acting on the CH-CH group of donors, quinone or related compound as acceptor; dihydroorotate dehydrogenase activity
Process: 'de novo' pyrimidine base biosynthetic process; metabolic process; pyrimidine nucleotide metabolic process; pyrimidine nucleotide biosynthetic process; nitrogen compound metabolic process; cellular nitrogen compound metabolic process; oxidation reduction; pyrimidine nucleoside monophosphate biosynthetic process; nucleobase, nucleoside, nucleotide and nucleic acid metabolic process; pyrimidine ribonucleoside monophosphate biosynthetic process; nucleobase, nucleoside and nucleotide metabolic process; UMP biosynthetic process; nucleoside phosphate metabolic process; nucleotide metabolic process; cellular metabolic process; cellular aromatic compound metabolic process; nucleobase metabolic process; pyrimidine base metabolic process; pyrimidine base biosynthetic process

## References
PMID 8196765, PMID 7941750, PMID 14562106, PMID 4550660, PMID 1511880, PMID 1409592, PMID 10871048, PMID 15014982, PMID 17617217, PMID 15196933, PMID 15087486